D-Glucosamine 6-phosphate + H2O = D-Fructose 6-phosphate + NH3 ( Fructose and Mannose metabolism )
Source: INOH, through Pathway Commons. Organism: Homo sapiens.
These relations were computed from reaction records, so a cited paper may support only one of the underlying steps. Where INOH names a whole class, such as kinases, every member is listed, tested or not.

Binary relations derived from the pathway's reactions:
- Each of D-Glucosamine 6-phosphate, D-Fructose 6-phosphate, ammonia is consumed under control of GNPDA1.
- D-Glucosamine 6-phosphate is used to produce D-Fructose 6-phosphate, ammonia.
- Each of D-Fructose 6-phosphate, ammonia is used to produce D-Glucosamine 6-phosphate.
- GNPDA1 controls production of D-Fructose 6-phosphate, D-Glucosamine 6-phosphate, ammonia.
- D-Fructose 6-phosphate reacts with ammonia.

Genes (1): GNPDA1
Small molecules (3): D-Fructose 6-phosphate; D-Glucosamine 6-phosphate; ammonia